Reaction: alpha-L-fucose (MNXM1364298) [side 1] = alpha-L-fucose (MNXM1364298) [side 2]
Mass and charge balanced. Transport between compartments.
Compounds:
- alpha-L-fucose (MNXM1364298; chebi:42548), C6H12O5, charge 0, SMILES C[C@@H]1O[C@@H](O)[C@@H](O)[C@H](O)[C@@H]1O

The same reaction in each source database:
- BiGG: L-Fucose [model boundary] = L-Fucose [extracellular]
- BiGG: L-Fucose [cytosol] = L-Fucose [extracellular]
- BiGG: L-Fucose [periplasm] = L-Fucose [extracellular]
- BiGG: L-Fucose [cytosol] = L-Fucose [lysosome]
- Rhea: L-fucose(in) = L-fucose(out)
- ModelSEED: L-Fucose [inside] = L-Fucose [outside]
- ModelSEED: alpha-L-fucopyranose [outside] = alpha-L-fucopyranose [inside]
- VMH: (Gal)2 (GalNAc)1 (Glc)1 (GlcNAc)1 (LFuc)2 (Cer)1 [extracellular] => (Gal)2 (GalNAc)1 (Glc)1 (GlcNAc)1 (LFuc)2 (Cer)1 [cytosol]
- VMH: (Gal)2 (GalNAc)1 (Glc)1 (GlcNAc)1 (LFuc)2 (Cer)1 [Golgi] => (Gal)2 (GalNAc)1 (Glc)1 (GlcNAc)1 (LFuc)2 (Cer)1 [cytosol]
- VMH: IV3-a-NeuAc,III3-a-Fuc-nLc4Cer [extracellular] => IV3-a-NeuAc,III3-a-Fuc-nLc4Cer [cytosol]
- VMH: IV3-a-NeuAc,III3-a-Fuc-nLc4Cer [Golgi] => IV3-a-NeuAc,III3-a-Fuc-nLc4Cer [cytosol]
- VMH: L-fucose [extracellular] => L-fucose [periplasm]
- VMH: L-fucose [lysosome] => L-fucose [cytosol]

Names: L-Fucose exchange; L-Fucose transport (transport mechanism unknown - evidence from biolog data); L-fucose transport via diffusion (extracellular to periplasm); L-fucose efflux from lysosome; FUCtex; L-fucose transport via diffusion; TRANS-RXNAVI-26433.ce.brachyexp.CPD-10329_CPD-10329

Source identifiers: BiGG EX_fuc__L_e, BiGG FUC_L_Et, BiGG FUCtex, BiGG FUCtly, Rhea 35003, ModelSEED rxn08540, ModelSEED rxn29385, VMH FUCACGALFUCGALACGLCGALGLUSIDEte, VMH FUCACGALFUCGALACGLCGALGLUSIDEtg, VMH FUCACNGAL14ACGLCGALGLUSIDEte, VMH FUCACNGAL14ACGLCGALGLUSIDEtg, VMH FUC_Ltex, VMH FUCtly
MetaNetX MNXR178721
